Biosynthesis of TvgA-RiPP in Halomonas anticariensis FP35 = DSM 16096

Organism: Halomonas anticariensis FP35 = DSM 16096 (NCBI taxon 1121939)
Biosynthetic class: ribosomal, RiPP
Locus: KE332391.1, positions 113291-116877. Evidence linking the locus to the compound: Enzymatic assays; Heterologous expression
Annotation: completeness unknown, quality questionable.

Compounds
TvgA-RiPP

Genes, in cluster order
L861_16555 (EPC01629.1; 103 aa, - strand): hypothetical protein
L861_16560 (EPC01630.1; 243 aa, - strand): hypothetical protein
L861_16565 (EPC01631.1; 242 aa, - strand): hypothetical protein
L861_16570 (EPC01632.1; 500 aa, - strand): hypothetical protein. predicted role: biosynthetic, additional; domains PF04055, TIGR04085
L861_16575 (EPC01633.1; 71 aa, - strand): hypothetical protein

References: PMID 35367210, doi:10.1016/j.jbc.2022.101881